Pathway figure: Hormone, cytokine, and growth factor mediated signalling to regulate HIF-1A protein expression and transcriptional transactivation activity
Paper: Hypoxia inducible factor (HIF) in rheumatology: low O2! See what HIF can do!. T Gaber, et al. Ann Rheum Dis. 2005 Jul;64(7):971-980. PMC1755583, Figure 6

Caption: Hormone, cytokine, and growth factor mediated signalling to regulate HIF-1α protein expression and transcriptional transactivation activity. Hormones like insulin, cytokines like tumour necrosis factor (TNFα) and interleukin 1ß (IL1ß), as well as growth factors like transforming growth factor ß (TGFß) and fibroblast growth factor 2 (FGF2) can induce HIF-1 target genes even under normoxic conditions. Binding of these factors to their receptors activates intracellular signalling cascades by kinase mediated phosphorylation. One activated cascade is the phosphatidylinositol 3-kinase (PI3K)/AKT (protein kinase B)/FK506 binding protein12-rapamycin associated protein leading to an increased HIF-1α mRNA translation, sufficient for its stabilisation. A negative regulator of the PI3K/AKT/FRAP cascade is the tumour suppressor protein PTEN, a phosphatase, which abolishes AKT activation. A second pathway involved in HIF-1 signalling is the RAF/MEK/MAPK pathway, leading to an enhancement of transcriptional activity of HIF-1α. Both pathways can be stimulated by the small GTP binding protein RAS.
